a 3R-hydroxy cis Δ7-tetradecenoyl-[acp]  (Acyl carrier protein, acpP, UniProt P0A6A8)

Organism: Escherichia coli K-12

Function:
Carrier of the growing fatty acid chain in fatty acid biosynthesis.